A KEGG ortholog group

Name of this ortholog: similar to archaeal holliday junction resolvase and Mrr protein
KEGG ortholog K07449

Genes in model organisms
* Synechocystis sp. PCC 6803: sll1429
